Moap1 (MGI:MGI:1915555)
Organism: Mus musculus
Type: Gene Ontology causal activity model

Annotated activities:
- Moap1 acts causally upstream of or within regulation of apoptotic process [PMID 12819136]
- Moap1 acts causally upstream of or within apoptotic process [PMID 12819136]
Other statements:
- Moap1 (located in nucleus) [PMID 11060313]